NO has pre- and postsynaptic effects in ACs
PMC5340885
